One subsystem of iECNA114_1301, a genome-scale metabolic model of Escherichia coli NA114: 8 reactions and 10 genes.
The model file names no subsystems; reactions are grouped by the subsystem or pathway that their identifiers have in BiGG, VMH, KEGG or MetaCyc, so a group may be only a fragment of its pathway.

- Isocitrate → Glyoxylate + Succinate in the cytosol. Isocitrate lyase (EC 4.1.3.1), encoded by aceA.
- Acetyl-CoA + Glyoxylate + H2O → CoA + H+ + L-Malate in the cytosol. Malate synthase (EC 2.3.3.9), encoded by aceB or glcB.
- L-Malate + NAD+ → CO2 + NADH + Pyruvate in the cytosol. Malic enzyme (NAD) (EC 1.1.1.38, 1.1.1.39), encoded by sfcA.
- L-Malate + NADP+ → CO2 + NADPH + Pyruvate in the cytosol. Malic enzyme (NADP) (EC 1.1.1.40), encoded by ECNA114_2529.
- H2O + Diphosphate → H+ + 2 Phosphate in the cytosol. Inorganic diphosphatase (EC 3.6.1.1), encoded by surE or ppa or ppx.
- H2O + Inorganic triphosphate → H+ + Phosphate + Diphosphate in the cytosol. Inorganic triphosphatase (EC 3.6.1.25), encoded by ppx or surE.
- CO2 + H2O + Phosphoenolpyruvate → H+ + Oxaloacetate + Phosphate in the cytosol. Phosphoenolpyruvate carboxylase (EC 4.1.1.31), encoded by ppc.
- ATP + Oxaloacetate → ADP + CO2 + Phosphoenolpyruvate in the cytosol. Phosphoenolpyruvate carboxykinase (EC 4.1.1.49), encoded by pck.

Genes: aceA, aceB, glcB, sfcA, ECNA114_2529, surE, ppa, ppx, ppc, pck

Subsystem: Anaplerotic Reactions